PRR29 (Homo sapiens): relations recorded in Comparative Toxicogenomics Database

PRR29 is affected by Aflatoxin B2 alpha [PMID 30157460]; N(alpha)-methyl-L-tryptophan [PMID 31054353]; benzo[a]pyrene [PMID 27901495]; bisphenol A [PMID 27685785, 32156529]; iron dichloride [PMID 35984750]; niclosamide [PMID 36318118]; propanal [PMID 26079696]; sodium arsenite [PMID 34032870]; valproic acid [PMID 29154799].